Altered gene expression, AHR nuclear translocator (ARNT)-dependent pathway
Key event 17, AOP-Wiki

Level of organisation: Molecular

Part of:
- Aryl hydrocarbon receptor activation leading to lung cancer through AHR-ARNT toxicity pathway (AOP 417, as key event)
- Aryl hydrocarbon receptor activation leading to impaired lung function through AHR-ARNT toxicity pathway (AOP 418, as key event)

How it works:
Sustained AHR/ARNT dimerization induced by DLCs may sequester ARNT from its other dimerization partners at inappropriate times during embryonic cardiomorphogenesis, disrupting ARNT-dependent cellular functions[1][2]. ARNT serves as a dimerization partner for hypoxia inducible factor 1&alph; (HIF-1α), and this complex is involved in mediating physiological responses to hypoxia. Dimerization between ARNT and HIF-1α forms a transcription factor complex (HIF-1) that binds to hypoxia response enhancer sequences on DNA to activate the expression of genes such as vascular endothelial growth factor (VEGF), which is involved in angiogenesis[3][4][5][6][7].

References:
- ↑ Heid, S. E., Walker, M. K., and Swanson, H. I. (2001). Correlation of cardiotoxicity mediated by halogenated aromatic hydrocarbons to aryl hydrocarbon receptor activation. Toxicol.Sci 61, 187-196.
- ↑ Walker, M. K., Pollenz, R. S., and Smith, S. M. (1997). Expression of the aryl hydrocarbon receptor (AhR) and AhR nuclear translocator during chick cardiogenesis is consistent with 2,3,7,8-tetrachlorodibenzo-p-dioxin-induced heart defects. Toxicol.Appl.Pharmacol. 143, 407-419.
- ↑ Forsythe, J. A., Jiang, B. H., Iyer, N. V., Agani, F., Leung, S. W., Koos, R. D., and Semenza, G. L. (1996). Activation of vascular endothelial growth factor gene transcription by hypoxia-inducible factor 1. Mol.Cell Biol. 16, 4604-4613.
- ↑ Goldberg, M. A., and Schneider, T. J. (1994). Similarities between the oxygen-sensing mechanisms regulating the expression of vascular endothelial growth factor and erythropoietin. J.Biol.Chem. 269, 4355-4359.
- ↑ Jiang, B. H., Rue, E., Wang, G. L., Roe, R., and Semenza, G. L. (1996). Dimerization, DNA binding, and transactivation properties of hypoxia-inducible factor 1. J.Biol.Chem. 271, 17771-17778.
- ↑ Maxwell, P. H., Dachs, G. U., Gleadle, J. M., Nicholls, L. G., Harris, A. L., Stratford, I. J., Hankinson, O., Pugh, C. W., and Ratcliffe, P. J. (1997). Hypoxia-inducible factor-1 modulates gene expression in solid tumors and influences both angiogenesis and tumor growth. Proc.Natl.Acad.Sci U.S.A 94, 8104-8109.
- ↑ Shweiki, D., Itin, A., Soffer, D., and Keshet, E. (1992). Vascular endothelial growth factor induced by hypoxia may mediate hypoxia-initiated angiogenesis. Nature 359, 843-845.